Smallbone2013 - Yeast metabolic model with linlog rate law (BioModels BIOMD0000000471): Lysine degradation
Organism: Saccharomyces cerevisiae S288C
3 reactions.
The model assigns no subsystems; reactions are grouped by the KEGG pathway of their KEGG reaction, so a group may be only a fragment of its pathway.

- 2-oxoadipic acid + L-glutamate ⇌ 2-oxoglutarate + L-2-aminoadipate in the cell. 2-aminoadipate transaminase, no gene assigned.
- L-saccharopine + NAD ⇌ 2-oxoglutarate + L-lysine + NADH in the cell. saccharopine dehydrogenase (NAD, L-lysine forming), no gene assigned.
- L-allysine + L-glutamate + NADPH ⇌ L-saccharopine + NADP(+) in the cell. saccharopine dehydrogenase (NADP, L-glutamate forming), no gene assigned.